# N-Methylpyridinium
KEGG compound C02724

## Properties
- Formula: C6H8N
- Exact mass: 94.0657
- Mol weight: 94.13

## Reactions
- S-Adenosyl-L-methionine + Pyridine <=> S-Adenosyl-L-homocysteine + N-Methylpyridinium (R02862, EC 2.1.1.87)

## Cross-references
- PubChem: 5686
- ChEBI: 15761
- J-GLOBAL: J238.086B
